Operon: yieP-hsrA
Species: Escherichia coli K-12 MG1655
Database: RegulonDB 14.5
Location: 3939185-3941327, reverse strand
Promoter sequences: the transcription start is the capital letter

Genes in order:
1. yieP (b3755): DNA-binding transcriptional dual regulator YieP
2. hsrA (b3754): putative transporter HsrA

Transcription units:
- yieP, hsrA, from promoter yiePp, start -27 from yieP, sequence aaacaagcaatttgccgtttttgcaaccgtaatcacacttcctggtggcatactaaggagGaataaaaagaaaaaggaaga. Weak evidence, PMID 31639222, 32571968.
